Cd9
Organism: Mus musculus
Protein name: CD9 antigen

Receptors in cell-cell communication lists:
Adam2 (Disintegrin and metalloproteinase domain-containing protein 2): listed by Baccin 2020, OmniPath ligrecextra; most lists have ligand and receptor the other way round; membrane ligand; curators' verdict: not expressed; PMID 10518536, 16189514
L1cam (Neural cell adhesion molecule L1): listed by Baccin 2020; membrane ligand; curators' verdict: correct; PMID 8838570